MNXR167770: reaction in the MetaNetX namespace

Reaction: (2E)-hexadecenedioyl-CoA (MNXM145713) + H2O (WATER) = (3R)-hydroxyhexadecanedioyl-CoA (MNXM36526)
Mass and charge balanced.
Compounds:
- (2E)-hexadecenedioyl-CoA (MNXM145713; chebi:77075), C37H57N7O19P3S, charge -5, SMILES CC(C)(COP(=O)([O-])OP(=O)([O-])OC[C@H]1O[C@@H](N2C=NC3=C2N=CN=C3N)[C@H](O)[C@@H]1OP(=O)([O-])[O-])[C@@H](O)C(=O)NCCC(=O)NCCSC(=O)/C=C/CCCCCCCCCCCCC(=O)[O-]
- H2O (WATER; mnx:WATER), H2O, charge 0, SMILES [H]O[H]
- (3R)-hydroxyhexadecanedioyl-CoA (MNXM36526; chebi:77079), C37H59N7O20P3S, charge -5, SMILES CC(C)(COP(=O)([O-])OP(=O)([O-])OC[C@H]1O[C@@H](N2C=NC3=C2N=CN=C3N)[C@H](O)[C@@H]1OP(=O)([O-])[O-])[C@@H](O)C(=O)NCCC(=O)NCCSC(=O)C[C@H](O)CCCCCCCCCCCCC(=O)[O-]

The same reaction in each source database:
- Rhea 40255: (2E)-hexadecenedioyl-CoA + H2O = (3R)-hydroxyhexadecanedioyl-CoA
